UDP-N-acetylmuramoyl-L-alanine--D-glutamate ligase
Rhea reaction RHEA:16429 (part 2 of 2)

- Lactococcus lactis subsp. cremoris (strain MG1363): murD, UDP-N-acetylmuramoylalanine--D-glutamate ligase (A2RJQ3; by sequence model)
- Lactococcus lactis subsp. cremoris (strain SK11): murD, UDP-N-acetylmuramoylalanine--D-glutamate ligase (Q02XX9; by sequence model)
- Lactococcus lactis subsp. lactis (strain IL1403) (Streptococcus lactis): murD, UDP-N-acetylmuramoylalanine--D-glutamate ligase (Q9CF91; by sequence model)
- Latilactobacillus sakei subsp. sakei (strain 23K) (Lactobacillus sakei subsp. sakei): murD, UDP-N-acetylmuramoylalanine--D-glutamate ligase (Q38XM9; by sequence model)
- Lawsonia intracellularis (strain PHE/MN1-00): murD, UDP-N-acetylmuramoylalanine--D-glutamate ligase (Q1MPC1; by sequence model)
- Legionella pneumophila (strain Lens): murD, UDP-N-acetylmuramoylalanine--D-glutamate ligase (Q5WTI5; by sequence model)
- Legionella pneumophila (strain Paris): murD, UDP-N-acetylmuramoylalanine--D-glutamate ligase (Q5X1S4; by sequence model)
- Legionella pneumophila subsp. pneumophila (strain Philadelphia 1 / ATCC 33152 / DSM 7513): murD, UDP-N-acetylmuramoylalanine--D-glutamate ligase (Q5ZSA3; by sequence model)
- Leifsonia xyli subsp. xyli (strain CTCB07): murD, UDP-N-acetylmuramoylalanine--D-glutamate ligase (Q6AE62; by sequence model)
- Leptospira borgpetersenii serovar Hardjo-bovis (strain JB197): murD, UDP-N-acetylmuramoylalanine--D-glutamate ligase (Q04UG6; by sequence model)
- Leptospira borgpetersenii serovar Hardjo-bovis (strain L550): murD, UDP-N-acetylmuramoylalanine--D-glutamate ligase (Q04Z09; by sequence model)
- Leptospira interrogans serogroup Icterohaemorrhagiae serovar Lai (strain 56601): murD, UDP-N-acetylmuramoylalanine--D-glutamate ligase (Q8F7V4; by sequence model)
- Leptospira interrogans serogroup Icterohaemorrhagiae serovar copenhageni (strain Fiocruz L1-130): murD, UDP-N-acetylmuramoylalanine--D-glutamate ligase (Q72NP4; by sequence model)
- Leuconostoc citreum (strain KM20): murD, UDP-N-acetylmuramoylalanine--D-glutamate ligase (B1MXV9; by sequence model)
- Leuconostoc mesenteroides subsp. mesenteroides (strain ATCC 8293 / DSM 20343 / BCRC 11652 / CCM 1803 / JCM 6124 / NCDO 523 / NBRC 100496 / NCIMB 8023 / NCTC 12954 / NRRL B-1118 / 37Y): murD, UDP-N-acetylmuramoylalanine--D-glutamate ligase (Q03W34; by sequence model)
- Ligilactobacillus salivarius (strain UCC118) (Lactobacillus salivarius): murD, UDP-N-acetylmuramoylalanine--D-glutamate ligase (Q1WT99; by sequence model)
- Limosilactobacillus fermentum (strain NBRC 3956 / LMG 18251) (Lactobacillus fermentum): murD, UDP-N-acetylmuramoylalanine--D-glutamate ligase (B2GB77; by sequence model)
- Limosilactobacillus reuteri (strain DSM 20016) (Lactobacillus reuteri): murD, UDP-N-acetylmuramoylalanine--D-glutamate ligase (A5VJ32; by sequence model)
- Limosilactobacillus reuteri subsp. reuteri (strain JCM 1112) (Lactobacillus reuteri): murD, UDP-N-acetylmuramoylalanine--D-glutamate ligase (B2G6K4; by sequence model)
- Listeria innocua serovar 6a (strain ATCC BAA-680 / CLIP 11262): murD, UDP-N-acetylmuramoylalanine--D-glutamate ligase (Q929Y1; by sequence model)
- Listeria monocytogenes serotype 4b (strain F2365): murD, UDP-N-acetylmuramoylalanine--D-glutamate ligase (Q71XX7; by sequence model)
- Listeria monocytogenes serovar 1/2a (strain ATCC BAA-679 / EGD-e): murD, UDP-N-acetylmuramoylalanine--D-glutamate ligase (Q8Y5M1; by sequence model)
- Macrococcoides caseolyticum (strain JCSC5402) (Macrococcus caseolyticus): murD, UDP-N-acetylmuramoylalanine--D-glutamate ligase (B9EB51; by sequence model)
- Mannheimia succiniciproducens (strain KCTC 0769BP / MBEL55E): murD, UDP-N-acetylmuramoylalanine--D-glutamate ligase (Q65RY4; by sequence model)
- Marinobacter nauticus (strain ATCC 700491 / DSM 11845 / VT8) (Marinobacter aquaeolei): murD, UDP-N-acetylmuramoylalanine--D-glutamate ligase (A1U3G0; by sequence model)
- Mesorhizobium japonicum (strain LMG 29417 / CECT 9101 / MAFF 303099) (Mesorhizobium loti (strain MAFF 303099)): murD, UDP-N-acetylmuramoylalanine--D-glutamate ligase (Q98KB1; by sequence model)
- Methylobacillus flagellatus (strain ATCC 51484 / DSM 6875 / VKM B-1610 / KT): murD, UDP-N-acetylmuramoylalanine--D-glutamate ligase (Q1GYZ9; by sequence model)
- Methylococcus capsulatus (strain ATCC 33009 / NCIMB 11132 / Bath): murD, UDP-N-acetylmuramoylalanine--D-glutamate ligase (Q604V5; by sequence model)
- Microcystis aeruginosa (strain NIES-843 / IAM M-2473): murD, UDP-N-acetylmuramoylalanine--D-glutamate ligase (B0JRM9; by sequence model)
- Moorella thermoacetica (strain ATCC 39073 / JCM 9320): murD, UDP-N-acetylmuramoylalanine--D-glutamate ligase (Q2RK81; by sequence model)
- Mycobacterium avium (strain 104): murD, UDP-N-acetylmuramoylalanine--D-glutamate ligase (A0QF50; by sequence model)
- Mycobacterium bovis (strain ATCC BAA-935 / AF2122/97): murD, UDP-N-acetylmuramoylalanine--D-glutamate ligase (Q7VEP7; by sequence model)
- Mycobacterium bovis (strain BCG / Pasteur 1173P2): murD, UDP-N-acetylmuramoylalanine--D-glutamate ligase (A1KKJ8; by sequence model)
- Mycobacterium bovis (strain BCG / Tokyo 172 / ATCC 35737 / TMC 1019): murD, UDP-N-acetylmuramoylalanine--D-glutamate ligase (C1AQ71; by sequence model)
- Mycobacterium leprae (strain Br4923): murD, UDP-N-acetylmuramoylalanine--D-glutamate ligase (B8ZQP8; by sequence model)
- Mycobacterium leprae (strain TN): murD, UDP-N-acetylmuramoylalanine--D-glutamate ligase (P57995)
- Mycobacterium tuberculosis (strain ATCC 25177 / H37Ra): murD, UDP-N-acetylmuramoylalanine--D-glutamate ligase (A5U4I2; by sequence model)
- Mycobacterium tuberculosis (strain ATCC 25618 / H37Rv): murD, UDP-N-acetylmuramoylalanine--D-glutamate ligase (P9WJL5; by sequence model)
- Mycobacterium tuberculosis (strain CDC 1551 / Oshkosh): murD, UDP-N-acetylmuramoylalanine--D-glutamate ligase (P9WJL4)
- Mycolicibacterium paratuberculosis (strain ATCC BAA-968 / K-10) (Mycobacterium paratuberculosis): murD, UDP-N-acetylmuramoylalanine--D-glutamate ligase (Q73YQ6; by sequence model)
- Mycolicibacterium smegmatis (strain ATCC 700084 / mc(2)155) (Mycobacterium smegmatis): murD, UDP-N-acetylmuramoylalanine--D-glutamate ligase (A0R018; by sequence model)
- Mycolicibacterium vanbaalenii (strain DSM 7251 / JCM 13017 / BCRC 16820 / KCTC 9966 / NRRL B-24157 / PYR-1) (Mycobacterium vanbaalenii): murD, UDP-N-acetylmuramoylalanine--D-glutamate ligase (A1TAX0; by sequence model)
- Myxococcus xanthus (strain DK1622): murD, UDP-N-acetylmuramoylalanine--D-glutamate ligase (Q1D0S8; by sequence model)
- Natranaerobius thermophilus (strain ATCC BAA-1301 / DSM 18059 / JW/NM-WN-LF): murD, UDP-N-acetylmuramoylalanine--D-glutamate ligase (B2A2H0; by sequence model)
- Neisseria gonorrhoeae (strain ATCC 700825 / FA 1090): murD, UDP-N-acetylmuramoylalanine--D-glutamate ligase (Q5F6L6; by sequence model)
- Neisseria gonorrhoeae (strain NCCP11945): murD, UDP-N-acetylmuramoylalanine--D-glutamate ligase (B4RQC7; by sequence model)
- Neisseria meningitidis serogroup A / serotype 4A (strain DSM 15465 / Z2491): murD, UDP-N-acetylmuramoylalanine--D-glutamate ligase (Q9JSZ5; by sequence model)
- Neisseria meningitidis serogroup B (strain ATCC BAA-335 / MC58): murD, UDP-N-acetylmuramoylalanine--D-glutamate ligase (Q9K0Y4; by sequence model)
- Neisseria meningitidis serogroup C (strain 053442): murD, UDP-N-acetylmuramoylalanine--D-glutamate ligase (A9M2H5; by sequence model)
- Neisseria meningitidis serogroup C / serotype 2a (strain ATCC 700532 / DSM 15464 / FAM18): murD, UDP-N-acetylmuramoylalanine--D-glutamate ligase (A1KVL5; by sequence model)
- Nitratidesulfovibrio vulgaris (strain ATCC 29579 / DSM 644 / CCUG 34227 / NCIMB 8303 / VKM B-1760 / Hildenborough) (Desulfovibrio vulgaris): murD, UDP-N-acetylmuramoylalanine--D-glutamate ligase (Q728U6; by sequence model)
- Nitratidesulfovibrio vulgaris (strain DP4) (Desulfovibrio vulgaris): murD, UDP-N-acetylmuramoylalanine--D-glutamate ligase (A1VBE6; by sequence model)
- Nitratidesulfovibrio vulgaris (strain DSM 19637 / Miyazaki F) (Desulfovibrio vulgaris): murD, UDP-N-acetylmuramoylalanine--D-glutamate ligase (B8DP81; by sequence model)
- Nitrobacter hamburgensis (strain DSM 10229 / NCIMB 13809 / X14): murD, UDP-N-acetylmuramoylalanine--D-glutamate ligase (Q1QNU5; by sequence model)
- Nitrobacter winogradskyi (strain ATCC 25391 / DSM 10237 / CIP 104748 / NCIMB 11846 / Nb-255): murD, UDP-N-acetylmuramoylalanine--D-glutamate ligase (Q3STT0; by sequence model)
- Nitrosococcus oceani (strain ATCC 19707 / BCRC 17464 / JCM 30415 / NCIMB 11848 / C-107): murD, UDP-N-acetylmuramoylalanine--D-glutamate ligase (Q3J787; by sequence model)
- Nitrosomonas europaea (strain ATCC 19718 / CIP 103999 / KCTC 2705 / NBRC 14298): murD, UDP-N-acetylmuramoylalanine--D-glutamate ligase (Q82VS5; by sequence model)
- Nitrosomonas eutropha (strain DSM 101675 / C91 / Nm57): murD, UDP-N-acetylmuramoylalanine--D-glutamate ligase (Q0AJD9; by sequence model)
- Nitrosospira multiformis (strain ATCC 25196 / NCIMB 11849 / C 71): murD, UDP-N-acetylmuramoylalanine--D-glutamate ligase (Q2Y636; by sequence model)
- Nocardia farcinica (strain IFM 10152): murD, UDP-N-acetylmuramoylalanine--D-glutamate ligase (Q5YYY1; by sequence model)
- Nostoc punctiforme (strain ATCC 29133 / PCC 73102): murD, UDP-N-acetylmuramoylalanine--D-glutamate ligase (B2J6I3; by sequence model)
- Nostoc sp. (strain PCC 7120 / SAG 25.82 / UTEX 2576): murD, UDP-N-acetylmuramoylalanine--D-glutamate ligase (Q8YPS9; by sequence model)
- Novosphingobium aromaticivorans (strain ATCC 700278 / DSM 12444 / CCUG 56034 / CIP 105152 / NBRC 16084 / F199): murD, UDP-N-acetylmuramoylalanine--D-glutamate ligase (Q2G997; by sequence model)
- Oceanobacillus iheyensis (strain DSM 14371 / CIP 107618 / JCM 11309 / KCTC 3954 / HTE831): murD, UDP-N-acetylmuramoylalanine--D-glutamate ligase (Q8ER50; by sequence model)
- Oenococcus oeni (strain ATCC BAA-331 / PSU-1): murD, UDP-N-acetylmuramoylalanine--D-glutamate ligase (Q04ES9; by sequence model)
- Oleidesulfovibrio alaskensis (strain ATCC BAA-1058 / DSM 17464 / G20) (Desulfovibrio alaskensis): murD, UDP-N-acetylmuramoylalanine--D-glutamate ligase (Q313Q5; by sequence model)
- Paraburkholderia phymatum (strain DSM 17167 / CIP 108236 / LMG 21445 / STM815) (Burkholderia phymatum): murD, UDP-N-acetylmuramoylalanine--D-glutamate ligase (B2JHG2; by sequence model)
- Paraburkholderia phytofirmans (strain DSM 17436 / LMG 22146 / PsJN) (Burkholderia phytofirmans): murD, UDP-N-acetylmuramoylalanine--D-glutamate ligase (B2SYX8; by sequence model)
- Paraburkholderia xenovorans (strain LB400): murD, UDP-N-acetylmuramoylalanine--D-glutamate ligase (Q13TZ0; by sequence model)
- Paracoccus denitrificans (strain Pd 1222): murD, UDP-N-acetylmuramoylalanine--D-glutamate ligase (A1AZK7; by sequence model)
- Paramagnetospirillum magneticum (strain ATCC 700264 / AMB-1) (Magnetospirillum magneticum): murD, UDP-N-acetylmuramoylalanine--D-glutamate ligase (Q2W0H5; by sequence model)
- Parasynechococcus marenigrum (strain WH8102): murD, UDP-N-acetylmuramoylalanine--D-glutamate ligase (Q7U8T1; by sequence model)
- Pasteurella multocida (strain Pm70): murD, UDP-N-acetylmuramoylalanine--D-glutamate ligase (Q9CPB0; by sequence model)
- Pectobacterium atrosepticum (strain SCRI 1043 / ATCC BAA-672) (Erwinia carotovora subsp. atroseptica): murD, UDP-N-acetylmuramoylalanine--D-glutamate ligase (Q6D0I1; by sequence model)
- Pediococcus pentosaceus (strain ATCC 25745 / CCUG 21536 / LMG 10740 / 183-1w): murD, UDP-N-acetylmuramoylalanine--D-glutamate ligase (Q03EY1; by sequence model)
- Pelobacter propionicus (strain DSM 2379 / NBRC 103807 / OttBd1): murD, UDP-N-acetylmuramoylalanine--D-glutamate ligase (A1AU63; by sequence model)
- Pelodictyon phaeoclathratiforme (strain DSM 5477 / BU-1): murD, UDP-N-acetylmuramoylalanine--D-glutamate ligase (B4SHE6; by sequence model)
- Pelotomaculum thermopropionicum (strain DSM 13744 / JCM 10971 / SI): murD, UDP-N-acetylmuramoylalanine--D-glutamate ligase (A5D147; by sequence model)
- Petrotoga mobilis (strain DSM 10674 / SJ95): murD, UDP-N-acetylmuramoylalanine--D-glutamate ligase (A9BGS7; by sequence model)
- Phenylobacterium zucineum (strain HLK1): murD, UDP-N-acetylmuramoylalanine--D-glutamate ligase (B4RFS2; by sequence model)
- Photobacterium profundum (strain SS9): murD, UDP-N-acetylmuramoylalanine--D-glutamate ligase (Q6LMF4; by sequence model)
- Photorhabdus laumondii subsp. laumondii (strain DSM 15139 / CIP 105565 / TT01) (Photorhabdus luminescens subsp. laumondii): murD, UDP-N-acetylmuramoylalanine--D-glutamate ligase (Q7N145; by sequence model)
- Polaromonas sp. (strain JS666 / ATCC BAA-500): murD, UDP-N-acetylmuramoylalanine--D-glutamate ligase (Q12EL7; by sequence model)
- Porphyromonas gingivalis (strain ATCC 33277 / DSM 20709 / CIP 103683 / JCM 12257 / NCTC 11834 / 2561): murD, UDP-N-acetylmuramoylalanine--D-glutamate ligase (B2RIE9; by sequence model)
- Porphyromonas gingivalis (strain ATCC BAA-308 / W83): murD, UDP-N-acetylmuramoylalanine--D-glutamate ligase (Q7MWM5; by sequence model)
- Prochlorococcus marinus (strain MIT 9312): murD, UDP-N-acetylmuramoylalanine--D-glutamate ligase (Q319C4; by sequence model)
- Prochlorococcus marinus (strain MIT 9313): murD, UDP-N-acetylmuramoylalanine--D-glutamate ligase (Q7V5V5; by sequence model)
- Prochlorococcus marinus (strain MIT 9515): murD, UDP-N-acetylmuramoylalanine--D-glutamate ligase (A2BY75; by sequence model)
- Prochlorococcus marinus (strain NATL2A): murD, UDP-N-acetylmuramoylalanine--D-glutamate ligase (Q46JA8; by sequence model)
- Prochlorococcus marinus (strain SARG / CCMP1375 / SS120): murD, UDP-N-acetylmuramoylalanine--D-glutamate ligase (Q7VAM1; by sequence model)
- Prochlorococcus marinus subsp. pastoris (strain CCMP1986 / NIES-2087 / MED4): murD, UDP-N-acetylmuramoylalanine--D-glutamate ligase (Q7V0A5; by sequence model)
- Protochlamydia amoebophila (strain UWE25): murD, UDP-N-acetylmuramoylalanine--D-glutamate ligase (Q6MBS4; by sequence model)
- Pseudoalteromonas translucida (strain TAC 125): murD, UDP-N-acetylmuramoylalanine--D-glutamate ligase (Q3IG02; by sequence model)
- Pseudomonas fluorescens (strain ATCC BAA-477 / NRRL B-23932 / Pf-5): murD, UDP-N-acetylmuramoylalanine--D-glutamate ligase (Q4K6J1; by sequence model)
- Pseudomonas fluorescens (strain Pf0-1): murD, UDP-N-acetylmuramoylalanine--D-glutamate ligase (Q3K742; by sequence model)
- Pseudomonas putida (strain ATCC 47054 / DSM 6125 / CFBP 8728 / NCIMB 11950 / KT2440): murD, UDP-N-acetylmuramoylalanine--D-glutamate ligase (Q88N78; by sequence model)
- Pseudomonas savastanoi pv. phaseolicola (strain 1448A / Race 6) (Pseudomonas syringae pv. phaseolicola (strain 1448A / Race 6)): murD, UDP-N-acetylmuramoylalanine--D-glutamate ligase (Q48EF6; by sequence model)
- Pseudomonas syringae pv. syringae (strain B728a): murD, UDP-N-acetylmuramoylalanine--D-glutamate ligase (Q4ZNY8; by sequence model)
- Pseudomonas syringae pv. tomato (strain ATCC BAA-871 / DC3000): murD, UDP-N-acetylmuramoylalanine--D-glutamate ligase (Q87WY3; by sequence model)
- Pseudothermotoga lettingae (strain ATCC BAA-301 / DSM 14385 / NBRC 107922 / TMO) (Thermotoga lettingae): murD, UDP-N-acetylmuramoylalanine--D-glutamate ligase (A8F4W9; by sequence model)
- Psychrobacter arcticus (strain DSM 17307 / VKM B-2377 / 273-4): murD, UDP-N-acetylmuramoylalanine--D-glutamate ligase (Q4FQ21; by sequence model)
- Psychrobacter cryohalolentis (strain ATCC BAA-1226 / DSM 17306 / VKM B-2378 / K5): murD, UDP-N-acetylmuramoylalanine--D-glutamate ligase (Q1Q883; by sequence model)
- Ralstonia nicotianae (strain ATCC BAA-1114 / GMI1000) (Ralstonia solanacearum): murD, UDP-N-acetylmuramoylalanine--D-glutamate ligase (Q8XVI5; by sequence model)
- Rhizobium etli (strain ATCC 51251 / DSM 11541 / JCM 21823 / NBRC 15573 / CFN 42): murD, UDP-N-acetylmuramoylalanine--D-glutamate ligase (Q2K6B9; by sequence model)
- Rhizobium johnstonii (strain DSM 114642 / LMG 32736 / 3841) (Rhizobium leguminosarum bv. viciae): murD, UDP-N-acetylmuramoylalanine--D-glutamate ligase (Q1ME31; by sequence model)
- Rhizobium meliloti (strain 1021) (Ensifer meliloti) (Sinorhizobium meliloti): murD, UDP-N-acetylmuramoylalanine--D-glutamate ligase (Q52953)
- Rhodococcus jostii (strain RHA1): murD, UDP-N-acetylmuramoylalanine--D-glutamate ligase (Q0SHR9; by sequence model)
- Rhodopseudomonas palustris (strain ATCC BAA-98 / CGA009): murD, UDP-N-acetylmuramoylalanine--D-glutamate ligase (Q6N409; by sequence model)
- Rhodopseudomonas palustris (strain BisB18): murD, UDP-N-acetylmuramoylalanine--D-glutamate ligase (Q216E0; by sequence model)
- Rhodopseudomonas palustris (strain HaA2): murD, UDP-N-acetylmuramoylalanine--D-glutamate ligase (Q2IYL0; by sequence model)
- Rhodospirillum rubrum (strain ATCC 11170 / ATH 1.1.1 / DSM 467 / LMG 4362 / NCIMB 8255 / S1): murD, UDP-N-acetylmuramoylalanine--D-glutamate ligase (Q2RVU2; by sequence model)
- Rickettsia bellii (strain RML369-C): murD, UDP-N-acetylmuramoylalanine--D-glutamate ligase (Q1RI52; by sequence model)
- Rickettsia conorii (strain ATCC VR-613 / Malish 7): murD, UDP-N-acetylmuramoylalanine--D-glutamate ligase (Q92I60)
- Rickettsia felis (strain ATCC VR-1525 / URRWXCal2) (Rickettsia azadi): murD, UDP-N-acetylmuramoylalanine--D-glutamate ligase (Q4ULT8; by sequence model)
- Rickettsia prowazekii (strain Madrid E): murD, UDP-N-acetylmuramoylalanine--D-glutamate ligase (Q9ZDC2)
- Rickettsia typhi (strain ATCC VR-144 / Wilmington): murD, UDP-N-acetylmuramoylalanine--D-glutamate ligase (Q68WW9; by sequence model)
- Rippkaea orientalis (strain PCC 8801 / RF-1) (Cyanothece sp. (strain PCC 8801)): murD, UDP-N-acetylmuramoylalanine--D-glutamate ligase (B7K318; by sequence model)
- Roseiflexus castenholzii (strain DSM 13941 / HLO8): murD, UDP-N-acetylmuramoylalanine--D-glutamate ligase (A7NI97; by sequence model)
- Roseiflexus sp. (strain RS-1): murD, UDP-N-acetylmuramoylalanine--D-glutamate ligase (A5UZT4; by sequence model)
- Roseobacter denitrificans (strain ATCC 33942 / OCh 114) (Erythrobacter sp. (strain OCh 114)) (Roseobacter denitrificans): murD, UDP-N-acetylmuramoylalanine--D-glutamate ligase (Q163I6; by sequence model)
- Rubrobacter xylanophilus (strain DSM 9941 / JCM 11954 / NBRC 16129 / PRD-1): murD, UDP-N-acetylmuramoylalanine--D-glutamate ligase (Q1AVX1; by sequence model)
- Ruegeria pomeroyi (strain ATCC 700808 / DSM 15171 / DSS-3) (Silicibacter pomeroyi): murD, UDP-N-acetylmuramoylalanine--D-glutamate ligase (Q5LU71; by sequence model)
- Ruegeria sp. (strain TM1040) (Silicibacter sp.): murD, UDP-N-acetylmuramoylalanine--D-glutamate ligase (Q1GIV4; by sequence model)
- Ruminiclostridium cellulolyticum (strain ATCC 35319 / DSM 5812 / JCM 6584 / H10) (Clostridium cellulolyticum): murD, UDP-N-acetylmuramoylalanine--D-glutamate ligase (B8I2T4; by sequence model)
- Saccharophagus degradans (strain 2-40 / ATCC 43961 / DSM 17024): murD, UDP-N-acetylmuramoylalanine--D-glutamate ligase (Q21MH1; by sequence model)
- Salinibacter ruber (strain DSM 13855 / M31): murD, UDP-N-acetylmuramoylalanine--D-glutamate ligase (Q2S530; by sequence model)
- Salmonella choleraesuis (strain SC-B67): murD, UDP-N-acetylmuramoylalanine--D-glutamate ligase (Q57TD2; by sequence model)
- Salmonella paratyphi A (strain ATCC 9150 / SARB42): murD, UDP-N-acetylmuramoylalanine--D-glutamate ligase (Q5PDC2; by sequence model)
- Salmonella typhi: murD, UDP-N-acetylmuramoylalanine--D-glutamate ligase (Q8Z9H0; by sequence model)
- Salmonella typhimurium (strain LT2 / SGSC1412 / ATCC 700720): murD, UDP-N-acetylmuramoylalanine--D-glutamate ligase (Q8ZRU4; by sequence model)
- Shewanella oneidensis (strain ATCC 700550 / JCM 31522 / CIP 106686 / LMG 19005 / NCIMB 14063 / MR-1): murD, UDP-N-acetylmuramoylalanine--D-glutamate ligase (Q8E9P6; by sequence model)
- Shewanella violacea (strain JCM 10179 / CIP 106290 / LMG 19151 / DSS12): murD, UDP-N-acetylmuramoylalanine--D-glutamate ligase (Q9F1N2; by sequence model)
- Shigella boydii serotype 4 (strain Sb227): murD, UDP-N-acetylmuramoylalanine--D-glutamate ligase (Q326E7; by sequence model)
- Shigella dysenteriae serotype 1 (strain Sd197): murD, UDP-N-acetylmuramoylalanine--D-glutamate ligase (Q32K04; by sequence model)
- Shigella flexneri: murD, UDP-N-acetylmuramoylalanine--D-glutamate ligase (Q83MF9; by sequence model)
- Shigella sonnei (strain Ss046): murD, UDP-N-acetylmuramoylalanine--D-glutamate ligase (Q3Z5S1; by sequence model)
- Shouchella clausii (strain KSM-K16) (Alkalihalobacillus clausii): murD, UDP-N-acetylmuramoylalanine--D-glutamate ligase (Q5WFG8; by sequence model)
- Sodalis glossinidius (strain morsitans): murD, UDP-N-acetylmuramoylalanine--D-glutamate ligase (Q2NVV3; by sequence model)
- Solibacter usitatus (strain Ellin6076): murD, UDP-N-acetylmuramoylalanine--D-glutamate ligase (Q01Q46; by sequence model)
- Sphingopyxis alaskensis (strain DSM 13593 / LMG 18877 / RB2256) (Sphingomonas alaskensis): murD, UDP-N-acetylmuramoylalanine--D-glutamate ligase (Q1GRX7; by sequence model)
- Staphylococcus aureus: murD, UDP-N-acetylmuramoylalanine--D-glutamate ligase (P0A091)
- Staphylococcus aureus (strain COL): murD, UDP-N-acetylmuramoylalanine--D-glutamate ligase (Q5HGP8; by sequence model)
- Staphylococcus aureus (strain JH1): murD, UDP-N-acetylmuramoylalanine--D-glutamate ligase (A6U103; by sequence model)
- Staphylococcus aureus (strain JH9): murD, UDP-N-acetylmuramoylalanine--D-glutamate ligase (A5IS69; by sequence model)
- Staphylococcus aureus (strain MRSA252): murD, UDP-N-acetylmuramoylalanine--D-glutamate ligase (Q6GHQ2; by sequence model)
- Staphylococcus aureus (strain MSSA476): murD, UDP-N-acetylmuramoylalanine--D-glutamate ligase (Q6GA29; by sequence model)
- Staphylococcus aureus (strain MW2): murD, UDP-N-acetylmuramoylalanine--D-glutamate ligase (Q8NX35; by sequence model)
- Staphylococcus aureus (strain Mu3 / ATCC 700698): murD, UDP-N-acetylmuramoylalanine--D-glutamate ligase (A7X1C4; by sequence model)
- Staphylococcus aureus (strain Mu50 / ATCC 700699): murD, UDP-N-acetylmuramoylalanine--D-glutamate ligase (P0A089)
- Staphylococcus aureus (strain N315): murD, UDP-N-acetylmuramoylalanine--D-glutamate ligase (P0A090)
- Staphylococcus aureus (strain Newman): murD, UDP-N-acetylmuramoylalanine--D-glutamate ligase (A6QG83; by sequence model)
- Staphylococcus aureus (strain USA300 / TCH1516): murD, UDP-N-acetylmuramoylalanine--D-glutamate ligase (A8Z3M4; by sequence model)
- Staphylococcus aureus (strain USA300): murD, UDP-N-acetylmuramoylalanine--D-glutamate ligase (Q2FHQ4; by sequence model)
- Staphylococcus aureus (strain bovine RF122 / ET3-1): murD, UDP-N-acetylmuramoylalanine--D-glutamate ligase (Q2YXD9; by sequence model)
- Staphylococcus carnosus (strain TM300): murD, UDP-N-acetylmuramoylalanine--D-glutamate ligase (B9DPR3; by sequence model)
- Staphylococcus epidermidis (strain ATCC 12228 / FDA PCI 1200): murD, UDP-N-acetylmuramoylalanine--D-glutamate ligase (Q8CSX6; by sequence model)
- Staphylococcus epidermidis (strain ATCC 35984 / DSM 28319 / BCRC 17069 / CCUG 31568 / BM 3577 / RP62A): murD, UDP-N-acetylmuramoylalanine--D-glutamate ligase (Q5HQ09; by sequence model)
- Staphylococcus haemolyticus (strain JCSC1435): murD, UDP-N-acetylmuramoylalanine--D-glutamate ligase (Q4L5N4; by sequence model)
- Staphylococcus saprophyticus subsp. saprophyticus (strain ATCC 15305 / DSM 20229 / NCIMB 8711 / NCTC 7292 / S-41): murD, UDP-N-acetylmuramoylalanine--D-glutamate ligase (Q49WW5; by sequence model)
- Streptococcus agalactiae serotype III (strain NEM316): murD, UDP-N-acetylmuramoylalanine--D-glutamate ligase (Q8E6P1; by sequence model)
- Streptococcus agalactiae serotype Ia (strain ATCC 27591 / A909 / CDC SS700): murD, UDP-N-acetylmuramoylalanine--D-glutamate ligase (Q3K2P4; by sequence model)
- Streptococcus agalactiae serotype V (strain ATCC BAA-611 / 2603 V/R): murD, UDP-N-acetylmuramoylalanine--D-glutamate ligase (Q8E186; by sequence model)
- Streptococcus equi subsp. zooepidemicus (strain MGCS10565): murD, UDP-N-acetylmuramoylalanine--D-glutamate ligase (B4U1U3; by sequence model)
- Streptococcus gordonii (strain Challis / ATCC 35105 / BCRC 15272 / CH1 / DL1 / V288): murD, UDP-N-acetylmuramoylalanine--D-glutamate ligase (A8AW14; by sequence model)
- Streptococcus mutans serotype c (strain ATCC 700610 / UA159): murD, UDP-N-acetylmuramoylalanine--D-glutamate ligase (Q8DVE3; by sequence model)
- Streptococcus pneumoniae (strain 70585): murD, UDP-N-acetylmuramoylalanine--D-glutamate ligase (C1C648; by sequence model)
- Streptococcus pneumoniae (strain ATCC 700669 / Spain 23F-1): murD, UDP-N-acetylmuramoylalanine--D-glutamate ligase (B8ZMZ6; by sequence model)
- Streptococcus pneumoniae (strain ATCC BAA-255 / R6): murD, UDP-N-acetylmuramoylalanine--D-glutamate ligase (Q8DQM2; by sequence model)
- Streptococcus pneumoniae (strain CGSP14): murD, UDP-N-acetylmuramoylalanine--D-glutamate ligase (B2IN76; by sequence model)
- Streptococcus pneumoniae (strain Hungary19A-6): murD, UDP-N-acetylmuramoylalanine--D-glutamate ligase (B1IAM3; by sequence model)
- Streptococcus pneumoniae (strain JJA): murD, UDP-N-acetylmuramoylalanine--D-glutamate ligase (C1CD51; by sequence model)
- Streptococcus pneumoniae (strain P1031): murD, UDP-N-acetylmuramoylalanine--D-glutamate ligase (C1CJF2; by sequence model)
- Streptococcus pneumoniae (strain Taiwan19F-14): murD, UDP-N-acetylmuramoylalanine--D-glutamate ligase (C1CQG4; by sequence model)
- Streptococcus pneumoniae serotype 19F (strain G54): murD, UDP-N-acetylmuramoylalanine--D-glutamate ligase (B5E2Z8; by sequence model)
- Streptococcus pneumoniae serotype 2 (strain D39 / NCTC 7466): murD, UDP-N-acetylmuramoylalanine--D-glutamate ligase (Q04LK1; by sequence model)
- Streptococcus pneumoniae serotype 4 (strain ATCC BAA-334 / TIGR4): murD, UDP-N-acetylmuramoylalanine--D-glutamate ligase (Q97RU8; by sequence model)
- Streptococcus pyogenes serotype M1: murD, UDP-N-acetylmuramoylalanine--D-glutamate ligase (P0C0D8)
- Streptococcus pyogenes serotype M12 (strain MGAS2096): murD, UDP-N-acetylmuramoylalanine--D-glutamate ligase (Q1JAT4; by sequence model)
- Streptococcus pyogenes serotype M12 (strain MGAS9429): murD, UDP-N-acetylmuramoylalanine--D-glutamate ligase (Q1JKY4; by sequence model)
- Streptococcus pyogenes serotype M18 (strain MGAS8232): murD, UDP-N-acetylmuramoylalanine--D-glutamate ligase (Q8P063; by sequence model)
- Streptococcus pyogenes serotype M2 (strain MGAS10270): murD, UDP-N-acetylmuramoylalanine--D-glutamate ligase (Q1JG10; by sequence model)
- Streptococcus pyogenes serotype M28 (strain MGAS6180): murD, UDP-N-acetylmuramoylalanine--D-glutamate ligase (Q48SK8; by sequence model)
- Streptococcus pyogenes serotype M3 (strain ATCC BAA-595 / MGAS315): murD, UDP-N-acetylmuramoylalanine--D-glutamate ligase (P0DC52)
- Streptococcus pyogenes serotype M3 (strain SSI-1): murD, UDP-N-acetylmuramoylalanine--D-glutamate ligase (P0DC53)
- Streptococcus pyogenes serotype M4 (strain MGAS10750): murD, UDP-N-acetylmuramoylalanine--D-glutamate ligase (Q1J5S5; by sequence model)
- Streptococcus pyogenes serotype M49 (strain NZ131): murD, UDP-N-acetylmuramoylalanine--D-glutamate ligase (B5XMA3; by sequence model)
- Streptococcus pyogenes serotype M5 (strain Manfredo): murD, UDP-N-acetylmuramoylalanine--D-glutamate ligase (A2RDK9; by sequence model)
- Streptococcus pyogenes serotype M6 (strain ATCC BAA-946 / MGAS10394): murD, UDP-N-acetylmuramoylalanine--D-glutamate ligase (Q5XB04; by sequence model)
- Streptococcus sanguinis (strain SK36): murD, UDP-N-acetylmuramoylalanine--D-glutamate ligase (A3CLN5; by sequence model)
- Streptococcus suis (strain 05ZYH33): murD, UDP-N-acetylmuramoylalanine--D-glutamate ligase (A4VTK3; by sequence model)
- Streptococcus suis (strain 98HAH33): murD, UDP-N-acetylmuramoylalanine--D-glutamate ligase (A4VZT8; by sequence model)
- Streptococcus thermophilus (strain ATCC BAA-250 / LMG 18311): murD, UDP-N-acetylmuramoylalanine--D-glutamate ligase (Q5M4Y2; by sequence model)
- Streptococcus thermophilus (strain ATCC BAA-491 / LMD-9): murD, UDP-N-acetylmuramoylalanine--D-glutamate ligase (Q03L98; by sequence model)
- Streptococcus thermophilus (strain CNRZ 1066): murD, UDP-N-acetylmuramoylalanine--D-glutamate ligase (Q5M0D5; by sequence model)
- Streptococcus uberis (strain ATCC BAA-854 / 0140J): murD, UDP-N-acetylmuramoylalanine--D-glutamate ligase (B9DUV7; by sequence model)
- Streptomyces avermitilis (strain ATCC 31267 / DSM 46492 / JCM 5070 / NBRC 14893 / NCIMB 12804 / NRRL 8165 / MA-4680): murD, UDP-N-acetylmuramoylalanine--D-glutamate ligase (Q82AD8; by sequence model)
- Streptomyces coelicolor (strain ATCC BAA-471 / A3(2) / M145): murD, UDP-N-acetylmuramoylalanine--D-glutamate ligase (Q9S2W9; by sequence model)
- Symbiobacterium thermophilum (strain DSM 24528 / JCM 14929 / IAM 14863 / T): murD, UDP-N-acetylmuramoylalanine--D-glutamate ligase (Q67QM7; by sequence model)
- Synechococcus elongatus (strain ATCC 33912 / PCC 7942 / FACHB-805) (Anacystis nidulans R2): murD, UDP-N-acetylmuramoylalanine--D-glutamate ligase (Q31MM2; by sequence model)
- Synechococcus sp. (strain ATCC 27144 / PCC 6301 / SAUG 1402/1) (Anacystis nidulans): murD, UDP-N-acetylmuramoylalanine--D-glutamate ligase (Q5MZA8; by sequence model)
- Synechococcus sp. (strain CC9605): murD, UDP-N-acetylmuramoylalanine--D-glutamate ligase (Q3AHP0; by sequence model)
- Synechococcus sp. (strain CC9902): murD, UDP-N-acetylmuramoylalanine--D-glutamate ligase (Q3AZI5; by sequence model)
- Synechococcus sp. (strain JA-2-3B'a(2-13)) (Cyanobacteria bacterium Yellowstone B-Prime): murD, UDP-N-acetylmuramoylalanine--D-glutamate ligase (Q2JHP5; by sequence model)
- Synechococcus sp. (strain JA-3-3Ab) (Cyanobacteria bacterium Yellowstone A-Prime): murD, UDP-N-acetylmuramoylalanine--D-glutamate ligase (Q2JVR9; by sequence model)
- Synechocystis sp. (strain ATCC 27184 / PCC 6803 / Kazusa): murD, UDP-N-acetylmuramoylalanine--D-glutamate ligase (P73668)
- Syntrophotalea carbinolica (strain DSM 2380 / NBRC 103641 / GraBd1) (Pelobacter carbinolicus): murD, UDP-N-acetylmuramoylalanine--D-glutamate ligase (Q3A2G4; by sequence model)
- Syntrophus aciditrophicus (strain SB): murD, UDP-N-acetylmuramoylalanine--D-glutamate ligase (Q2LR50; by sequence model)
- Teredinibacter turnerae (strain ATCC 39867 / T7901): murD, UDP-N-acetylmuramoylalanine--D-glutamate ligase (C5BP36; by sequence model)
- Thermoanaerobacter pseudethanolicus (strain ATCC 33223 / 39E) (Clostridium thermohydrosulfuricum): murD, UDP-N-acetylmuramoylalanine--D-glutamate ligase (B0K8K5; by sequence model)
- Thermoanaerobacter sp. (strain X514): murD, UDP-N-acetylmuramoylalanine--D-glutamate ligase (B0K3H2; by sequence model)
- Thermobifida fusca (strain YX): murD, UDP-N-acetylmuramoylalanine--D-glutamate ligase (Q47QX1; by sequence model)
- Thermosipho africanus (strain TCF52B): murD, UDP-N-acetylmuramoylalanine--D-glutamate ligase (B7IFU5; by sequence model)
- Thermosipho melanesiensis (strain DSM 12029 / CIP 104789 / BI429): murD, UDP-N-acetylmuramoylalanine--D-glutamate ligase (A6LJK7; by sequence model)
- Thermosynechococcus vestitus (strain NIES-2133 / IAM M-273 / BP-1): murD, UDP-N-acetylmuramoylalanine--D-glutamate ligase (Q8DMN8; by sequence model)
- Thermotoga maritima (strain ATCC 43589 / DSM 3109 / JCM 10099 / NBRC 100826 / MSB8): murD, UDP-N-acetylmuramoylalanine--D-glutamate ligase (Q9WY76; by sequence model)
- Thermotoga neapolitana (strain ATCC 49049 / DSM 4359 / NBRC 107923 / NS-E): murD, UDP-N-acetylmuramoylalanine--D-glutamate ligase (B9K6P5; by sequence model)
- Thermotoga petrophila (strain ATCC BAA-488 / DSM 13995 / JCM 10881 / RKU-1): murD, UDP-N-acetylmuramoylalanine--D-glutamate ligase (A5IKI7; by sequence model)
- Thermotoga sp. (strain RQ2): murD, UDP-N-acetylmuramoylalanine--D-glutamate ligase (B1L9R9; by sequence model)
- Thermus thermophilus (strain ATCC 27634 / DSM 579 / HB8): murD, UDP-N-acetylmuramoylalanine--D-glutamate ligase (Q5SJD2; by sequence model)
- Thermus thermophilus (strain ATCC BAA-163 / DSM 7039 / HB27): murD, UDP-N-acetylmuramoylalanine--D-glutamate ligase (Q72JQ1; by sequence model)
- Thiobacillus denitrificans (strain ATCC 25259 / T1): murD, UDP-N-acetylmuramoylalanine--D-glutamate ligase (Q3SMH5; by sequence model)
- Treponema pallidum (strain DSM 117211 / Nichols): murD, UDP-N-acetylmuramoylalanine--D-glutamate ligase (O83873)
- Trichlorobacter lovleyi (strain ATCC BAA-1151 / DSM 17278 / SZ) (Geobacter lovleyi): murD, UDP-N-acetylmuramoylalanine--D-glutamate ligase (B3E3Y4; by sequence model)
- Trichodesmium erythraeum (strain IMS101): murD, UDP-N-acetylmuramoylalanine--D-glutamate ligase (Q10WA5; by sequence model)
- Trichormus variabilis (strain ATCC 29413 / PCC 7937) (Anabaena variabilis): murD, UDP-N-acetylmuramoylalanine--D-glutamate ligase (Q3MF19; by sequence model)
- Tropheryma whipplei (strain TW08/27) (Whipple's bacillus): murD, UDP-N-acetylmuramoylalanine--D-glutamate ligase (Q83HK0; by sequence model)
- Tropheryma whipplei (strain Twist) (Whipple's bacillus): murD, UDP-N-acetylmuramoylalanine--D-glutamate ligase (Q83GN2; by sequence model)
- Vibrio atlanticus (strain LGP32) (Vibrio splendidus (strain Mel32)): murD, UDP-N-acetylmuramoylalanine--D-glutamate ligase (B7VJ01; by sequence model)
- Vibrio campbellii (strain ATCC BAA-1116): murD, UDP-N-acetylmuramoylalanine--D-glutamate ligase (A7MXR3; by sequence model)
- Vibrio cholerae serotype O1 (strain ATCC 39315 / El Tor Inaba N16961): murD, UDP-N-acetylmuramoylalanine--D-glutamate ligase (Q9KPG5; by sequence model)
- Vibrio cholerae serotype O1 (strain ATCC 39541 / Classical Ogawa 395 / O395): murD, UDP-N-acetylmuramoylalanine--D-glutamate ligase (A5F5N1; by sequence model)
- Vibrio parahaemolyticus serotype O3:K6 (strain RIMD 2210633): murD, UDP-N-acetylmuramoylalanine--D-glutamate ligase (Q87SG6; by sequence model)
- Vibrio vulnificus (strain CMCP6): murD, UDP-N-acetylmuramoylalanine--D-glutamate ligase (Q8DEK8; by sequence model)
- Vibrio vulnificus (strain YJ016): murD, UDP-N-acetylmuramoylalanine--D-glutamate ligase (Q7MNV3; by sequence model)
- Wigglesworthia glossinidia brevipalpis: murD, UDP-N-acetylmuramoylalanine--D-glutamate ligase (Q8D2Z4; by sequence model)
- Wolbachia pipientis wMel: murD, UDP-N-acetylmuramoylalanine--D-glutamate ligase (Q73GT3; by sequence model)
- Wolbachia sp. subsp. Brugia malayi (strain TRS): murD, UDP-N-acetylmuramoylalanine--D-glutamate ligase (Q5GSC8; by sequence model)
- Yersinia pestis: murD, UDP-N-acetylmuramoylalanine--D-glutamate ligase (Q8ZIF1; by sequence model)
- Yersinia pestis bv. Antiqua (strain Antiqua): murD, UDP-N-acetylmuramoylalanine--D-glutamate ligase (Q1C212; by sequence model)
- Yersinia pestis bv. Antiqua (strain Nepal516): murD, UDP-N-acetylmuramoylalanine--D-glutamate ligase (Q1CMM9; by sequence model)
- Yersinia pseudotuberculosis serotype I (strain IP32953): murD, UDP-N-acetylmuramoylalanine--D-glutamate ligase (Q66EK7; by sequence model)
- Zymomonas mobilis subsp. mobilis (strain ATCC 31821 / ZM4 / CP4): murD, UDP-N-acetylmuramoylalanine--D-glutamate ligase (Q5NPA7; by sequence model)

Literature: PMID:11699883, PMID:9158722, PMID:18704940, PMID:9524242
